EC 3.1.1.38: triacetate-lactonase (BRENDA)
Reaction: Triacetate lactone + H2O = triacetate
Class: Hydrolases > Acting on ester bonds > Carboxylic-ester hydrolases
Synonyms: lactonase, triacetate, triacetate lactonase, triacetic lactone hydrolase, triacetic acid lactone hydrolase, TAL hydrolase, triacetate lactone hydrolase

Protein:
- Pseudomonas sp. [Kato 1968, Eto 1977]

Natural substrates and products:
- triacetate lactone + H2O -> ?; Pseudomonas sp. [Kato 1968, Eto 1977]

Substrates and products:
- triacetate lactone + H2O -> triacetate; Pseudomonas sp. [Eto 1977]
- triacetate lactone + H2O -> triacetate (highly specific for triacetic acid lactone); Pseudomonas sp. [Kato 1968]

Metals and ions:
- Mn2+ (2-4 mM, essential for activity); Pseudomonas sp. [Kato 1968, Eto 1977]

Inhibitors (-):
- 1,10-phenanthroline; Pseudomonas sp. [Kato 1968]
- Cu2+; Pseudomonas sp. [Eto 1977]
- EDTA; Pseudomonas sp. [Kato 1968, Eto 1977]
- Hg2+; Pseudomonas sp. [Eto 1977]
- p-chloromercuribenzoate; Pseudomonas sp. [Kato 1968]
- Zn2+; Pseudomonas sp. [Eto 1977]

pH optimum:
- 6-7.5; Pseudomonas sp. [Eto 1977]
- 7.2-8.2; Pseudomonas sp. [Kato 1968]

pH range:
- 5-10; Pseudomonas sp. [Kato 1968]

Temperature optimum:
- 50 °C; Pseudomonas sp. [Eto 1977]
- 50-55 °C; Pseudomonas sp. [Kato 1968]

Temperature range:
- 30-60 °C; Pseudomonas sp. [Kato 1968]

References:
[Kato 1968] Kato, S.; Ueda, H.; Nonomura, S.; Tatsumi, C. Degradation of dehydroacetic acid by microorganisms. Part III. Some properties of triacetic acid lactone hydrolase (1968), Nippon Nogeikagaku Kaishi, 42, 596-600.
[Eto 1977] Eto, Y.; Nishioka, S.; Horitsu, H.; Tomoyeda, M. Partial purification and some properties of dehydroacetic acid hydrolase and triacetic acid lactone hydrolase from Pseudomonas sp. C-5-1 (1977), Nippon Nogeikagaku Kaishi, 51, 655-658.